# CtsR regulon

Organism: Bacillus pumilus SAFR-032
Source: RegPrecise 3
Regulator type: Transcription factor
Regulation mode: repressor
Size: 9 genes in 4 operons
Method: comparative genomics reconstruction; positions are relative to the first gene's start codon

Regulated operons:
- clpP. Site: TTTGACC-(3)-ATTGACC at -69 (score 0.6). Genes: clpP (BPUM_3102): ATP-dependent Clp protease proteolytic subunit (EC 3.4.21.92).
- ctsR-mcsA-mcsB-clpC-radA-yacK. Site: AGTCAAA-(3)-AGTCAAA at -38 (score 8.5). Genes: ctsR (BPUM_0068): Transcriptional repressor of class III stress genes, CtdR fsmily; mcsA (BPUM_0069): Modulator of heat shock repressor CtsR, McsA; mcsB (BPUM_0070): Tyrosine kinase McSB, modulator of heat shock repressor CtsR; clpC (BPUM_0071): class III stress response-related ATPase, AAA+ superfamily; radA (BPUM_0072): DNA repair protein RadA; yacK (BPUM_0073): DNA integrity scanning protein DisA.
- clpE. Site: AGTCAAA-(3)-GGTCAAA at -89 (score 8.4). Genes: clpE (BPUM_1261): ATP-dependent Clp protease (class III stress gene).
- BPUM_3100. Site: GGTCAAT-(3)-GGTCAAA at -175 (score 8). Genes: BPUM_3100: TM2 domain containing protein.

Biological process: Heat shock response
Effector: Heat shock
Regulator family: CtsR
Regulator locus tag: BPUM_0068
Regulog: CtsR - Bacillales
